PDCL (phosducin-like)
Signalling relations curated in SPIKE. Organism: Homo sapiens.

- Interacts with: CSNK2B (IP) [PMID 16713569]; GRK2 (IP) [PMID 16189514]